Organism: Homo sapiens

Regulation collected from pathway and interaction resources:
- UHMK1 (Serine/threonine-protein kinase Kist) activates [this gene product] [HPRD, PhosphoSite, REACH, SIGNOR, iPTMnet; PMID 23419774]
- Phosphorylation at Ser131 by UHMK1 [HPRD, PhosphoSite, REACH, SIGNOR; PMID 23419774]
- Binding partners, no direction known: APP [HINT, InnateDB; PMID 21244100, 21832049]; CCNDBP1 [HINT, IntAct; PMID 26871637, 25416956]; CEP70 [HINT, IntAct; PMID 26871637, 25416956]; KRT40 [HINT, IntAct; PMID 26871637, 25416956]; TRIM27 [HINT, IntAct; PMID 26871637, 25416956]

Intercellular roles and location: intracellular

Target: PIMREG
Identifier: Q9BSJ6
Protein name: Protein PIMREG